Organism: Vibrio cholerae O1 biovar eltor str. N16961
Source: RegPrecise 3
Regulator type: Transcription factor
Regulation mode: repressor
Size: 13 genes in 6 operons
Method: comparative genomics reconstruction; positions are relative to the first gene's start codon

Regulated operons:
- znuC-znuB. Site: TGAATGTTACTTTATAACATAAC at -47 (score 5.5). Genes: znuC (VC2082): Zinc ABC transporter, ATP-binding protein ZnuC; znuB (VC2083): Zinc ABC transporter, inner membrane permease protein ZnuB.
- ribA. Site: CATTTGTTATAACATAACAATTT at -97 (score 6.2). Genes: ribA (VC1263): GTP cyclohydrolase II (EC 3.5.4.25).
- rpmE2-rpmJ2. Site: AAAATGTTATAACATAACAATTT at -40 (score 6.9). Genes: rpmE2 (VC0878): LSU ribosomal protein L31p; rpmJ2 (VC0879): LSU ribosomal protein L36p.
- znuA. Site: GTTATGTTATAAAGTAACATTCA at -50 (score 5.9). Genes: znuA (VC2081): Zinc ABC transporter, periplasmic-binding protein ZnuA.
- VC2551-zbp. Site: GACTTGTTATATTATAACAAGCC at -50 (score 5.1). Genes: VC2551: hypothetical protein; zbp (VC2552): Predicted zinc-binding protein.
- VC2551-zbp-VV1_0719-VC2554-VC2555. Site: GACTTGTTATATTATAACAAGCC at -50 (score 5.1). Genes: VC2551: hypothetical protein; zbp (VC2552): Predicted zinc-binding protein; VV1_0719 (VC2553): ABC-type antimicrobial peptide transport system, ATPase component; VC2554: ABC-type antimicrobial peptide transport system, permease component; VC2555: FIG003461: hypothetical protein.

Regulon: Zur regulon
Biological process: Zinc homeostasis
Effector: Zinc ion, (Zn2+)
Regulator family: FUR
Regulator locus tag: VC0378
Regulog: Zur - Vibrionales
